egl (ZFIN:ZDB-GENE-070117-2031)
GO-CAM causal activity model. Organism: Danio rerio.

Annotated activities:
- ZDB-GENE-070117-2031 acts causally upstream of or within ventricular system development [mutant phenotype: PMID 9007242]
- ZDB-GENE-070117-2031 acts causally upstream of or within central nervous system maturation [mutant phenotype: PMID 9007242]